Ptprcap (MGI:MGI:97811)
GO-CAM causal activity model. Organism: Mus musculus.

Other statements:
- Ptprcap (located in plasma membrane) [GO_REF:0000008]